MNXR169429: reaction in the MetaNetX namespace

Reaction: adenosine 3',5'-bisphosphate + S-choloyl-4'-phosphopantetheine + 2 H(+) = choloyl-CoA + H2O
Mass and charge balanced.
Compounds:
- adenosine 3',5'-bisphosphate (MNXM1103458; chebi:58343), C10H11N5O10P2, charge -4, SMILES NC1=NC=NC2=C1N=CN2[C@@H]1O[C@H](COP(=O)([O-])[O-])[C@@H](OP(=O)([O-])[O-])[C@H]1O
- S-choloyl-4'-phosphopantetheine (MNXM163338; chebi:132020), C35H59N2O11PS, charge -2, SMILES C[C@H](CCC(=O)SCCNC(=O)CCNC(=O)[C@H](O)C(C)(C)COP(=O)([O-])[O-])[C@H]1CC[C@H]2[C@@H]3[C@H](O)C[C@@H]4C[C@H](O)CC[C@]4(C)[C@H]3C[C@H](O)[C@]12C
- H(+) (MNXM1; mnx:PROTON), H, charge 1, SMILES [H+]
- choloyl-CoA (MNXM1104082; chebi:57373), C45H70N7O20P3S, charge -4, SMILES C[C@H](CCC(=O)SCCNC(=O)CCNC(=O)[C@H](O)C(C)(C)COP(=O)([O-])OP(=O)([O-])OC[C@H]1O[C@@H](N2C=NC3=C2N=CN=C3N)[C@H](O)[C@@H]1OP(=O)([O-])[O-])[C@H]1CC[C@H]2[C@@H]3[C@H](O)C[C@@H]4C[C@H](O)CC[C@]4(C)[C@H]3C[C@H](O)[C@]12C
- H2O (WATER; mnx:WATER), H2O, charge 0, SMILES [H]O[H]

The same reaction in each source database:
- Rhea 50036: choloyl-CoA + H2O = S-choloyl-4'-phosphopantetheine + adenosine 3',5'-bisphosphate + 2 H(+)
